Ligand: Ccl26
Organism: Mus musculus

Receptors in cell-cell communication lists:
- Ccr3 (Probable C-C chemokine receptor type 3): listed by Baccin 2020, Cain 2020, CellChatDB v2, CellTalkDB, NicheNet v1, Skelly 2018, Yuzwa 2016; CCL signalling; secreted signaling; KEGG: mmu04060; Chemokine; secreted ligand; curators' verdict: not expressed; PMID 29051319, 10488147, 15207250, 16339911
- Ccr1 (C-C chemokine receptor type 1): listed by Baccin 2020, Cain 2020, NicheNet v1, Yuzwa 2016; predicted; Chemokine; secreted ligand; curators' verdict: not expressed; PMID 15039444
- Ccr2 (C-C chemokine receptor type 2): listed by Baccin 2020, Cain 2020, CellTalkDB, NicheNet v1; Chemokine; secreted ligand; curators' verdict: not expressed; PMID 24218476, 15207250
- Cx3cr1 (CX3C chemokine receptor 1): listed by CellTalkDB, NicheNet v1; predicted; PMID 20974991
- Ackr2 (Atypical chemokine receptor 2): listed by CellChatDB v2; CCL signalling; secreted signaling; PMID 26740381
- Ccr5 (C-C chemokine receptor type 5): listed by NicheNet v1; predicted